Regulator: STAT1/STAT3
Type: complex
Organism: Homo sapiens
Identifier: SIGNOR-C118
Members: STAT3, STAT1

Targets:
1. STAT1/STAT3 (complex) is a component of JAK1/STAT1/STAT3 (complex). PMID 15284024